Pathway figure: Identification of cell cycle as the critical pathway modulated by exosome-derived microRNAs in gallbladder carcinoma
Paper: Identification of cell cycle as the critical pathway modulated by exosome-derived microRNAs in gallbladder carcinoma. Li Su, et al. Med Oncol. 2021;38(12):141. PMC8520510, F4
Automatic matches of the figure's words to Homo sapiens gene names (unchecked): HDAC11, DFFA, ROBO2, PKLR, CAMK1D, PREX2, SCN5A, PIM1, DHFR, FSCN1, CD40, FZD7, PKM, NFATC1, KDM5B, HRH1, MSH3, FXN, ERCC4, WNK1, GIT1, CD28, CBFB, ROCK1, ZEB2, MTA1, ADAM17, ACVR2B, BNIP3, ETS1, MCM10, PTPN13, NRAS, TGFBR2, CAV1, IRS1, RTKN, MAD2L1, KLF5, DICER1, PPM1D, IFNB1, TRAPPC2, WNT4, KLF4, RHOA, RAC1, MDM2, DNMT3A, EIF4E, ITGAV, KIF20B, SOX2, BCLAF1, TNFSF13, MACC1, RB1, SENP1, NANOG, ALCAM, IL6, ESR1, IRS2, MYOCD, PXN, FYN, EPAS1, TGFB2, NRG1, PRPF38A, XIAP, CDKN1B, CDK4, VEGFA, CCND1, CDH2, BMI1, JAG1, NRP1, SET, SMAD3, RACGAP1, SOX9, SRGAP1, HBEGF, CD44, ITGB1, MYC, PTPN12, ITGB3, BRCA1, BCL2, RPA1, ERG, HOXA10, HDAC2, IGF1R, SMAD2, HIF1A, SPTBN1, HMGA2, CDK6, ITGA9, SP1, CDC7, YES1, IL10, MCM2, BMP1, BRAF, ABCC1, CTNND1, ILK, IL23R, PAK4, SOX4, GPC4, SMO, TLN2, RBX1, E2F3, ATP1B1, SOCS7, MIS12, LMNB2, ARF6, ITSN1, SOCS2, ERCC3, CD47, NEDD9, PPP3CA, SP7, CFTR, DDX6, FLII, ITGB8, NID1, ADD3, MTDH, CHD1, RREB1
Automatic matches of the figure's words to Mus musculus gene names (unchecked): Hdac11, Dffa, Robo2, Pklr, Camk1d, Prex2, Scn5a, Pim1, Dhfr, Fscn1, Cd40, Fzd7, Pkm, Nfatc1, Kdm5b, Hrh1, Msh3, Fxn, Ercc4, Wnk1, Git1, Cd28, Cbfb, Rock1, Zeb2, Mta1, Adam17, Acvr2b, Bnip3, Ets1, Mcm10, Ptpn13, Nras, Tgfbr2, Cav1, Irs1, Rtkn, Mad2l1, Klf5, Dicer1, Ppm1d, Ifnb1, Trappc2, Wnt4, Klf4, Rhoa, Rac1, Mdm2, Dnmt3a, Eif4e, Itgav, Kif20b, Sox2, Bclaf1, Tnfsf13, Macc1, Rb1, Senp1, Nanog, Alcam, Il6, Esr1, Irs2, Myocd, Pxn, Fyn, Epas1, Tgfb2, Nrg1, Prpf38a, Xiap, Cdkn1b, Cdk4, Vegfa, Ccnd1, Cdh2, Bmi1, Jag1, Nrp1, Set, Smad3, Racgap1, Sox9, Srgap1, Hbegf, Cd44, Itgb1, Myc, Ptpn12, Itgb3, Brca1, Bcl2, Rpa1, Erg, Hoxa10, Hdac2, Igf1r, Smad2, Hif1a, Sptbn1, Hmga2, Cdk6, Itga9, Sp1, Cdc7, Yes1, Il10, Mcm2, Bmp1, Braf, Abcc1, Ctnnd1, Ilk, Il23r, Pak4, Sox4, Gpc4, Smo, Tln2, Rbx1, E2f3, Atp1b1, Socs7, Mis12, Lmnb2, Arf6, Itsn1, Socs2, Ercc3, Cd47, Nedd9, Ppp3ca, Sp7, Cftr, Ddx6, Flii, Itgb8, Nid1, Add3, Mtdh, Chd1, Rreb1

Caption: Protein–protein interaction network displaying the interactions among the genes in the ceRNA networks, as determined with STRING and illustrated in Cytoscape
